Multivalency-Assisted Control of Intracellular Signaling Pathways: Application for Ubiquitin-Dependent N-End Rule Pathway
Multivalency-Assisted Control of Intracellular Signaling Pathways: Application for Ubiquitin-Dependent N-End Rule Pathway. Shashikanth M. Sriram, et al. Chem Biol. ;16(2):121-131. PMC2665046, F3

(A) The mammalian N-end rule pathway.(B, C) The creation of destabilizing N-terminal residues through the removal of N-terminal Met (B) or the endoproteolytic cleavage of a protein (C).

Automatic matches of the figure's words to Homo sapiens gene names (unchecked): NTAN1, ATE1, MT-TA
